hsa-miR-20a-5p
Homo sapiens, DIANA-TarBase

Experimentally supported targets (507):
AAK1 ABCD2 ABHD2 ACSL4 ACTR1B ADAM9 ADAR ADAT2 AFF1 AGFG2 AHCTF1 AHNAK AKAP11 AKT1 AKTIP ALG13 ANKIB1 ANKRD11 ANKRD28 ANKRD52 ANP32B APBB2 AQR ARHGAP35 ARHGEF6
ARL1 ARL4A ARL9 ARRDC3 ASAP2 ASF1A ATG16L1 ATL3 ATP13A3 ATP2B1 ATP5F1C ATP6V1G1 ATP9A ATXN1 ATXN1L AVL9 B2M BAG3 BAMBI BEND4 BHLHE40 BMAL2 BMP2K BMPR2 BNIP2
BOD1L1 BRK1 BTG1 BTG2 BTG3 BTN3A1 BYSL C2CD4A C9orf78 CAPN15 CARD8 CAV1 CBFB CBX5 CBX7 CCDC137 CCDC71L CCND1 CCND2 CCNG2 CCT2 CCT7 CD46 CD93 CDCP1
CDKN1A CELF2 CENPP CEP120 CEP350 CERS2 CETN2 CHD4 CHSY1 CIZ1 CLIP4 CLPTM1 CLSTN1 CLTC CLU CMKLR1 CNEP1R1 CNOT4 CNOT9 COL4A2 COPS2 COQ10B CORO1C COX8A CRIM1
CRK CROT CRTC2 CRY2 CSNK1A1 CSNK2A1 CSRNP3 CTSB CXCL8 CYBRD1 DAZAP2 DCAF10 DDX17 DDX39B DGKH DLC1 DMAC2 DNAJC13 DNAJC27 DNAJC28 DNMT1 DNPH1 DR1 DST DSTN
DUSP18 DUSP2 DVL3 DYNC1H1 DYRK3 E2F1 EEF1G EEIG1 EFCAB14 EGLN3 EHBP1 EIF2S1 EIF4A2 EIF4G2 EIF4G3 ELOA EMP1 ENPP5 EPAS1 EPRS1 ERAP1 EXOC1 EXOC6B EZH1 F13A1
F2R FAM167A FAM199X FAM222B FAM228B FAM91A1 FCHO2 FEM1C FEZ2 FGD5 FLAD1 FMN2 FMNL3 FNDC3B FOXM1 FRMD4A FRMPD4 FRS2 FSTL1 FYN GAN GARRE1 GDI2 GGNBP2 GIGYF1
GLO1 GPATCH11 GPATCH2 GPR137B GPR63 GRAMD1A GSPT1 GSPT2 HBP1 HECTD1 HERC2 HSPA8 HVCN1 HYCC2 HYOU1 IER3 IFI44L IFITM3 IL6ST ING3 INIP IP6K1 IPO13 IPO7 IPO9
IRF1 IRF9 IRS1 ITGB8 JAK1 JCAD JMY JOSD1 KAT6A KATNAL1 KCMF1 KDM1A KDM2A KDM6B KIAA0232 KIF3C KIRREL1 KLF10 KLF12 KLF3 KLHL18 KLHL2 KLHL28 KLHL7 KMT2B
KMT5B KPNA2 KRT10 LAMP3 LAMTOR1 LAPTM4A LDLRAP1 LIN54 LITAF LMBR1 LMTK2 LNPEP LPGAT1 LPIN1 LPXN LRBA LRCH1 LRCH3 LRRC8C LTBP1 LY75 LZIC M6PR MACC1 MACF1
MAGED2 MAGT1 MAN2B1 MAP3K11 MAP3K2 MAP3K8 MAP3K9 MAPK1 MARCHF3 MAST2 MAST4 MBNL2 MED17 MIDN MKNK2 MLXIP MMP14 MMRN2 MOB1A MOB1B MPRIP MRPL10 MRPL51 MSI2 MT-ATP6
MTCL2 MTOR MTUS1 MYO10 MYO19 MYO5A NAA15 NABP1 NAP1L1 NAPB NBL1 NCAPH NCOA3 NDN NELFCD NFAT5 NFE2L2 NFIB NFIC NHLRC3 NHSL3 NIBAN1 NIPA1 NIPBL NLK
NMD3 NME4 NOL9 NPAT NR2C2 NR2F2 NSD1 NSD3 NT5E NTN4 NUCKS1 NUCLEOLIN NUDT3 NUP58 OTUD1 OXA1L PABPC4 PALLD PAQR5 PBXIP1 PCDH10 PCYT1A PDPK1 PFKP PGK1
PHAF1 PHC1 PHF20 PHF3 PHLDA1 PIK3R1 PIP4K2A PITRM1 PKD1 PKD2 PLEKHO2 PLSCR4 PLXDC2 PLXNA1 PLXNA2 POLR1B PPARD PPARG PPP1R12B PPP2R1B PPP2R3A PPP3CA PPP3CC PPP6C PPP6R1
PRAG1 PREPL PREX1 PRKAR1A PRMT2IP PRPF8 PRRC2C PRRX1 PRSS23 PRXL2C PSMB6 PTBP1 PTPN1 PTPN23 PTPN4 PTPRF PUM2 PURA RAB1A RAB22A RAB5B RAB8B RANBP2 RASA2 RASD1
RASSF3 RB1 RBM12 RBM47 RBP1 RCAN1 REEP3 REV3L RHOC RLIM RNH1 ROBO4 RORA RPRD2 RPS23 RPS6KA2 RRM2 RUFY2 RUNX3 SAMD9L SASH1 SBNO1 SCAMP2 SCO1 SEC14L1
SEMA6D SEMA7A SEPTIN11 SEPTIN2 SESN1 SFT2D2 SGMS1 SGPL1 SGTB SH3PXD2A SH3RF1 SIPA1L1 SLC30A1 SLC35A4 SLC36A1 SLC52A2 SLC71A1 SLC7A11 SMAD5 SMU1 SNX5 SNX9 SOCS1 SOCS5 SOD2
SOWAHC SPOPL SPRY4 SSR3 STARD7 STAT5A STK11 STK38 STRN SUFU SULF2 TAGAP TAL1 TAOK3 TBC1D20 TBC1D2B TBC1D9 TFAM TGFBR2 TLK1 TM9SF3 TMED9 TMEM127 TMEM200C TMEM25
TNFAIP3 TNRC6B TP53INP1 TPP1 TRAPPC10 TRIM8 TRIP10 TRIP12 TSG101 TTC9 TUBB4B TXNIP TYK2 UBAP2L UBE2W UBE3C UBR4 UGCG ULK1 UNC119B USP3 VAPB VASH1 VASH2 VEGFA
VHL WDR33 WDR37 WEE1 XIAP YOD1 YWHAH ZBTB18 ZBTB33 ZBTB4 ZBTB7A ZC3H12C ZDHHC20 ZFP36L2 ZFYVE21 ZFYVE26 ZMPSTE24 ZMYND8 ZNF292 ZNF337 ZNF512B ZNF592 ZNF598 ZNF611 ZNF717
ZNF724 ZNF770 ZNF800 ZNF81 ZNF827 ZNF880 ZNFX1
